Dengue virus NS5 inhibition of STAT2 signaling via UBR4 (Human)
GO-CAM causal activity model. Organism: Homo sapiens, Dengue virus 2 Thailand/16681/84.
Gene products: P29990, STAT2, UBR4

Steps, upstream to downstream:
1. protein-macromolecule adaptor activity, enabled by P29990 [direct assay: PMID 23555265]
   input: STAT2 [PMID 23555265]; UBR4 [PMID 23555265]
   occurs in: host cell cytoplasm [PMID 23555265]
   part of: symbiont-mediated suppression of host interferon-mediated signaling pathway [PMID 23555265]
   provides input for step 2 (UBR4 ubiquitin-like ligase-substrate adaptor activity) [direct assay: PMID 39145933]

2. ubiquitin-like ligase-substrate adaptor activity, enabled by UBR4 [direct assay: PMID 23555265]
   input: STAT2 [PMID 23555265]
   occurs in: cytosol [PMID 29033132]
   part of: proteasome-mediated ubiquitin-dependent protein catabolic process (part of protein quality control for misfolded or incompletely synthesized proteins) [PMID 23555265]
   indirectly negatively regulates (-) step 3 (STAT2 DNA-binding transcription factor activity) [direct assay: PMID 33184234]

3. DNA-binding transcription factor activity, enabled by STAT2 [direct assay: PMID 31127039]
   occurs in: nucleus [PMID 23139419]
   part of: type I interferon-mediated signaling pathway [PMID 23391734]